Extracellular sulfatase Sulf-1 (gene SULF1, UniProt Q8IWU6, HMDBP02295, locus 8q13.1); also called hSulf-1

Organism: Homo sapiens
EC: 3.1.6.1, 3.1.6.14
Location: Golgi apparatus; Endoplasmic reticulum; Golgi stack; Cell surface
General function: Involved in catalytic activity
Specific function: Exhibits arylsulfatase activity and highly specific endoglucosamine-6-sulfatase activity. It can remove sulfate from the C-6 position of glucosamine within specific subregions of intact heparin. Diminishes HSPG (heparan sulfate proteoglycans) sulfation, inhibits signaling by heparin-dependent growth factors, diminishes proliferation, and facilitates apoptosis in response to exogenous stimulation
Domains: Sulfatase (PF00884)

Associated metabolites:
Calcium

Gene Ontology:
Component: cell surface; endoplasmic reticulum; golgi apparatus; intracellular membrane-bounded organelle; membrane-bounded organelle; organelle; cell part
Function: sulfuric ester hydrolase activity; calcium ion binding; ion binding; cation binding; metal ion binding; hydrolase activity, acting on ester bonds; binding; catalytic activity; hydrolase activity
Process: metabolic process

References:
PMID 19159218, PMID 14702039, PMID 10470851, PMID 12368295, PMID 12686563